astragalin
Homo sapiens, Comparative Toxicogenomics Database, MeSH C001579

Interactions in context:
- astragalin inhibits the reaction [Bleomycin results in increased secretion of IL6 protein] (PMID 28299617)

Effects on cell and tissue processes:
- astragalin results in increased positive regulation of cell death, in Prostate, Cell Line, Tumor (PMID 25446499)
- astragalin results in increased positive regulation of cell death, in HeLa Cells (PMID 25446499)
- astragalin results in increased positive regulation of cell death, in HCT116 Cells (PMID 25446499)
- astragalin results in increased positive regulation of cell death, in MCF-7 Cells (PMID 25446499)
- astragalin results in increased positive regulation of cell death, in HEK293 Cells (PMID 25446499)
- astragalin inhibits the reaction [[osteum affects triglyceride metabolic process] which results in increased abundance of Triglycerides], in Hep G2 Cells (PMID 33596472)
